BioModels MODEL3632127506: Jablonsky2008_kinetic_model_of_dimeric_PSII (part 11 of 15)

Publication: PMID 18845578

This is a kinetic model of the dimeric photosystem II (PSII).
The model has partially based on the earlier model used for simulation of the flash-induced period-four damped oscillation of oxygen evolution and chlorophyll fluorescence (Jablonsky J and Lazar D (2008) Biophys J, 94: 2725-2736 pubmedID: 18178650 ). For short description of reactions and initial concentrations, see the notes in the model file. For explanation of the value of the rate constants, see: Lazar D (2003) J. theor. Biol. 220:469-503 pubmedID: 12623282 ; Jablonsky J and Lazar D, 2008 Biophys J, 94: 2725-2736 pubmedID: 18178650 and Jablonsky, Susila and Lazar, 2008, DOI: 10.1093/bioinformatics/btn530 pubmedID: 18845578 ).
In this model the hypothetic cooperation in the water splitting is considered as the cross-backward-oxidation of the P680 (in the PSII which is already in the S2-state) by [YZoxS1] (in the PSII in which the S1-S2 transition is not finished). The cooperation (between compartment1 = 1st PSII and compartment2 = 2nd PSII) is the best explanation of the second turnover of PSII induced by short flashes which is available now. We concluded that the double turnover of the PSII induced by short flashes is caused either by the cooperation in the water splitting or our knowledge of the main pathway of the electron transport through the PSII is incomplete and besides D1-Y161, other cofactor which enables oxidation of the special chlorophyll pair (P680), e.g., L-Y34, must be considered.
The oxygen signal in the model is defined as a maximum of the sum of concentrations of the model forms in the iS3Yp-state (handled in MATLAB). This version of model cannot be used for simulation of the chlorophyll fluorescence because for simplicity the reactions behind the loss of excited state are not considered.
The meaning of the particular letters in the model is as follows: P – P680 (special chlorophyll pair), H – pheophytin, A – QA (the first quinone electron acceptor), B – QB (the second quinone electron acceptor), PQ – oxidized plastoquinone molecules in the PQ pool, PQH – reduced and protonated PQ molecules in the PQ pool, Y/Yp – reduced/oxidized state of tyrosine 161-D1, YD/YDox – reduced/oxidized state of tyrosine 160-D2, Sn (n = 0, 1, 2, 3) – the S-states of oxygen evolving complex (OEC), iSn (n = 0, 1, 2, 3) – the intermediate S-states of OEC.
All reactions describing electron transport through PSII entered into the model are assumed to be first order reactions with respect to one reactant and are defined as mass action reactions. Cooperation between photosystem II within dimer in the water splitting is described by the second order kinetics. This approach shows that the second order kinetics used for description of oxidation of the tyrosine D1-Y161 in the multi-units PSII model can be in this case justified.
two compartments => two photosystems II connected by cooperation in the water splitting
initial conditions:
S1=100%,
YDox=89%
PHABm = 0.25
PHAB = 0.75
list of reactions (compartments 1 and 2):
R1-R144 ... excitation
R145- R180... charge separation_open
R181- R216... charge separation_closed
R217-R324 ... charge stabilisation
R325-R360 ... recombination PpHm (P680+pheophytin-)
R361-R396... recombination PpAm (P680+QA-)
R397-R399 ... recombination S2Am (S2-state of OEC and QA-)
R400-R471 ... electron transfer from QA to QB
R472-R543 ... electron transfer from QA to QB-
R544-R687 ... exchange of double reduced QB by free plastoquinone molecule from the PQ pool
R688 ... Ox/red PQ and PQH
R689-R700 ... reduction of Pp by Yz in S0
R701-R712 ... reduction of Pp by Yz in S1
R713-R724 ... reduction of Pp by Yz in S2
R725-R736 ... reduction of Pp by Yz in S3
R737-R784 ... formation of the intermediated S-states iS0,1,2, 3
R785-R832 ... electron donation from OEC to YZox during the S0->S1, S1->S2, S2->S3, S3->S0 transitions (Kok cycle)
R833-R850 ... YD oxidation by S3/S2 state of OEC; YDox reduction by S0 state of OEC
R1701-R1750 ... cooperation between 1st and 2nd PSII

1139. R289_1_2: S0YPpHmABmm_1_2 [compartment_1_2] <=> S0YPpHAmBmm_1_2 [compartment_1_2]
   rate = k1_1139 * S0YPpHmABmm_1_2 - k2_1139 * S0YPpHAmBmm_1_2
   with k1_1139 = 2.3e+09, k2_1139 = 0
1140. R290_1_2: S0YpPpHmABmm_1_2 [compartment_1_2] <=> S0YpPpHAmBmm_1_2 [compartment_1_2]
   rate = k1_1140 * S0YpPpHmABmm_1_2 - k2_1140 * S0YpPpHAmBmm_1_2
   with k1_1140 = 2.3e+09, k2_1140 = 0
1141. R291_1_2: iS0YpPpHmABmm_1_2 [compartment_1_2] <=> iS0YpPpHAmBmm_1_2 [compartment_1_2]
   rate = k1_1141 * iS0YpPpHmABmm_1_2 - k2_1141 * iS0YpPpHAmBmm_1_2
   with k1_1141 = 2.3e+09, k2_1141 = 0
1142. R292_1_2: S1YPpHmABmm_1_2 [compartment_1_2] <=> S1YPpHAmBmm_1_2 [compartment_1_2]
   rate = k1_1142 * S1YPpHmABmm_1_2 - k2_1142 * S1YPpHAmBmm_1_2
   with k1_1142 = 2.3e+09, k2_1142 = 0
1143. R293_1_2: S1YpPpHmABmm_1_2 [compartment_1_2] <=> S1YpPpHAmBmm_1_2 [compartment_1_2]
   rate = k1_1143 * S1YpPpHmABmm_1_2 - k2_1143 * S1YpPpHAmBmm_1_2
   with k1_1143 = 2.3e+09, k2_1143 = 0
1144. R294_1_2: iS1YpPpHmABmm_1_2 [compartment_1_2] <=> iS1YpPpHAmBmm_1_2 [compartment_1_2]
   rate = k1_1144 * iS1YpPpHmABmm_1_2 - k2_1144 * iS1YpPpHAmBmm_1_2
   with k1_1144 = 2.3e+09, k2_1144 = 0
1145. R295_1_2: S2YPpHmABmm_1_2 [compartment_1_2] <=> S2YPpHAmBmm_1_2 [compartment_1_2]
   rate = k1_1145 * S2YPpHmABmm_1_2 - k2_1145 * S2YPpHAmBmm_1_2
   with k1_1145 = 2.3e+09, k2_1145 = 0
1146. R296_1_2: S2YpPpHmABmm_1_2 [compartment_1_2] <=> S2YpPpHAmBmm_1_2 [compartment_1_2]
   rate = k1_1146 * S2YpPpHmABmm_1_2 - k2_1146 * S2YpPpHAmBmm_1_2
   with k1_1146 = 2.3e+09, k2_1146 = 0
1147. R297_1_2: iS2YpPpHmABmm_1_2 [compartment_1_2] <=> iS2YpPpHAmBmm_1_2 [compartment_1_2]
   rate = k1_1147 * iS2YpPpHmABmm_1_2 - k2_1147 * iS2YpPpHAmBmm_1_2
   with k1_1147 = 2.3e+09, k2_1147 = 0
1148. R298_1_2: S3YPpHmABmm_1_2 [compartment_1_2] <=> S3YPpHAmBmm_1_2 [compartment_1_2]
   rate = k1_1148 * S3YPpHmABmm_1_2 - k2_1148 * S3YPpHAmBmm_1_2
   with k1_1148 = 2.3e+09, k2_1148 = 0
1149. R299_1_2: S3YpPpHmABmm_1_2 [compartment_1_2] <=> S3YpPpHAmBmm_1_2 [compartment_1_2]
   rate = k1_1149 * S3YpPpHmABmm_1_2 - k2_1149 * S3YpPpHAmBmm_1_2
   with k1_1149 = 2.3e+09, k2_1149 = 0
1150. R300_1_2: iS3YpPpHmABmm_1_2 [compartment_1_2] <=> iS3YpPpHAmBmm_1_2 [compartment_1_2]
   rate = k1_1150 * iS3YpPpHmABmm_1_2 - k2_1150 * iS3YpPpHAmBmm_1_2
   with k1_1150 = 2.3e+09, k2_1150 = 0
1151. R301_1_2: S0YPHmABmm_1_2 [compartment_1_2] <=> S0YPHAmBmm_1_2 [compartment_1_2]
   rate = k1_1151 * S0YPHmABmm_1_2 - k2_1151 * S0YPHAmBmm_1_2
   with k1_1151 = 2.3e+09, k2_1151 = 0
1152. R302_1_2: S0YpPHmABmm_1_2 [compartment_1_2] <=> S0YpPHAmBmm_1_2 [compartment_1_2]
   rate = k1_1152 * S0YpPHmABmm_1_2 - k2_1152 * S0YpPHAmBmm_1_2
   with k1_1152 = 2.3e+09, k2_1152 = 0
1153. R303_1_2: iS0YpPHmABmm_1_2 [compartment_1_2] <=> iS0YpPHAmBmm_1_2 [compartment_1_2]
   rate = k1_1153 * iS0YpPHmABmm_1_2 - k2_1153 * iS0YpPHAmBmm_1_2
   with k1_1153 = 2.3e+09, k2_1153 = 0
1154. R304_1_2: S1YPHmABmm_1_2 [compartment_1_2] <=> S1YPHAmBmm_1_2 [compartment_1_2]
   rate = k1_1154 * S1YPHmABmm_1_2 - k2_1154 * S1YPHAmBmm_1_2
   with k1_1154 = 2.3e+09, k2_1154 = 0
1155. R305_1_2: S1YpPHmABmm_1_2 [compartment_1_2] <=> S1YpPHAmBmm_1_2 [compartment_1_2]
   rate = k1_1155 * S1YpPHmABmm_1_2 - k2_1155 * S1YpPHAmBmm_1_2
   with k1_1155 = 2.3e+09, k2_1155 = 0
1156. R306_1_2: iS1YpPHmABmm_1_2 [compartment_1_2] <=> iS1YpPHAmBmm_1_2 [compartment_1_2]
   rate = k1_1156 * iS1YpPHmABmm_1_2 - k2_1156 * iS1YpPHAmBmm_1_2
   with k1_1156 = 2.3e+09, k2_1156 = 0
1157. R307_1_2: S2YPHmABmm_1_2 [compartment_1_2] <=> S2YPHAmBmm_1_2 [compartment_1_2]
   rate = k1_1157 * S2YPHmABmm_1_2 - k2_1157 * S2YPHAmBmm_1_2
   with k1_1157 = 2.3e+09, k2_1157 = 0
1158. R308_1_2: S2YpPHmABmm_1_2 [compartment_1_2] <=> S2YpPHAmBmm_1_2 [compartment_1_2]
   rate = k1_1158 * S2YpPHmABmm_1_2 - k2_1158 * S2YpPHAmBmm_1_2
   with k1_1158 = 2.3e+09, k2_1158 = 0
1159. R309_1_2: iS2YpPHmABmm_1_2 [compartment_1_2] <=> iS2YpPHAmBmm_1_2 [compartment_1_2]
   rate = k1_1159 * iS2YpPHmABmm_1_2 - k2_1159 * iS2YpPHAmBmm_1_2
   with k1_1159 = 2.3e+09, k2_1159 = 0
1160. R310_1_2: S3YPHmABmm_1_2 [compartment_1_2] <=> S3YPHAmBmm_1_2 [compartment_1_2]
   rate = k1_1160 * S3YPHmABmm_1_2 - k2_1160 * S3YPHAmBmm_1_2
   with k1_1160 = 2.3e+09, k2_1160 = 0
1161. R311_1_2: S3YpPHmABmm_1_2 [compartment_1_2] <=> S3YpPHAmBmm_1_2 [compartment_1_2]
   rate = k1_1161 * S3YpPHmABmm_1_2 - k2_1161 * S3YpPHAmBmm_1_2
   with k1_1161 = 2.3e+09, k2_1161 = 0
1162. R312_1_2: iS3YpPHmABmm_1_2 [compartment_1_2] <=> iS3YpPHAmBmm_1_2 [compartment_1_2]
   rate = k1_1162 * iS3YpPHmABmm_1_2 - k2_1162 * iS3YpPHAmBmm_1_2
   with k1_1162 = 2.3e+09, k2_1162 = 0
1163. R313_1_2: S0YPeHmABmm_1_2 [compartment_1_2] <=> S0YPeHAmBmm_1_2 [compartment_1_2]
   rate = k1_1163 * S0YPeHmABmm_1_2 - k2_1163 * S0YPeHAmBmm_1_2
   with k1_1163 = 2.3e+09, k2_1163 = 0
1164. R314_1_2: S0YpPeHmABmm_1_2 [compartment_1_2] <=> S0YpPeHAmBmm_1_2 [compartment_1_2]
   rate = k1_1164 * S0YpPeHmABmm_1_2 - k2_1164 * S0YpPeHAmBmm_1_2
   with k1_1164 = 2.3e+09, k2_1164 = 0
1165. R315_1_2: iS0YpPeHmABmm_1_2 [compartment_1_2] <=> iS0YpPeHAmBmm_1_2 [compartment_1_2]
   rate = k1_1165 * iS0YpPeHmABmm_1_2 - k2_1165 * iS0YpPeHAmBmm_1_2
   with k1_1165 = 2.3e+09, k2_1165 = 0
1166. R316_1_2: S1YPeHmABmm_1_2 [compartment_1_2] <=> S1YPeHAmBmm_1_2 [compartment_1_2]
   rate = k1_1166 * S1YPeHmABmm_1_2 - k2_1166 * S1YPeHAmBmm_1_2
   with k1_1166 = 2.3e+09, k2_1166 = 0
1167. R317_1_2: S1YpPeHmABmm_1_2 [compartment_1_2] <=> S1YpPeHAmBmm_1_2 [compartment_1_2]
   rate = k1_1167 * S1YpPeHmABmm_1_2 - k2_1167 * S1YpPeHAmBmm_1_2
   with k1_1167 = 2.3e+09, k2_1167 = 0
1168. R318_1_2: iS1YpPeHmABmm_1_2 [compartment_1_2] <=> iS1YpPeHAmBmm_1_2 [compartment_1_2]
   rate = k1_1168 * iS1YpPeHmABmm_1_2 - k2_1168 * iS1YpPeHAmBmm_1_2
   with k1_1168 = 2.3e+09, k2_1168 = 0
1169. R319_1_2: S2YPeHmABmm_1_2 [compartment_1_2] <=> S2YPeHAmBmm_1_2 [compartment_1_2]
   rate = k1_1169 * S2YPeHmABmm_1_2 - k2_1169 * S2YPeHAmBmm_1_2
   with k1_1169 = 2.3e+09, k2_1169 = 0
1170. R320_1_2: S2YpPeHmABmm_1_2 [compartment_1_2] <=> S2YpPeHAmBmm_1_2 [compartment_1_2]
   rate = k1_1170 * S2YpPeHmABmm_1_2 - k2_1170 * S2YpPeHAmBmm_1_2
   with k1_1170 = 2.3e+09, k2_1170 = 0
1171. R321_1_2: iS2YpPeHmABmm_1_2 [compartment_1_2] <=> iS2YpPeHAmBmm_1_2 [compartment_1_2]
   rate = k1_1171 * iS2YpPeHmABmm_1_2 - k2_1171 * iS2YpPeHAmBmm_1_2
   with k1_1171 = 2.3e+09, k2_1171 = 0
1172. R322_1_2: S3YPeHmABmm_1_2 [compartment_1_2] <=> S3YPeHAmBmm_1_2 [compartment_1_2]
   rate = k1_1172 * S3YPeHmABmm_1_2 - k2_1172 * S3YPeHAmBmm_1_2
   with k1_1172 = 2.3e+09, k2_1172 = 0
1173. R323_1_2: S3YpPeHmABmm_1_2 [compartment_1_2] <=> S3YpPeHAmBmm_1_2 [compartment_1_2]
   rate = k1_1173 * S3YpPeHmABmm_1_2 - k2_1173 * S3YpPeHAmBmm_1_2
   with k1_1173 = 2.3e+09, k2_1173 = 0
1174. R324_1_2: iS3YpPeHmABmm_1_2 [compartment_1_2] <=> iS3YpPeHAmBmm_1_2 [compartment_1_2]
   rate = k1_1174 * iS3YpPeHmABmm_1_2 - k2_1174 * iS3YpPeHAmBmm_1_2
   with k1_1174 = 2.3e+09, k2_1174 = 0
1175. R325_1_2: S0YPpHmAmB_1_2 [compartment_1_2] <=> S0YPHAmB_1_2 [compartment_1_2]
   rate = k1_1175 * S0YPpHmAmB_1_2 - k2_1175 * S0YPHAmB_1_2
   with k1_1175 = 1e+09, k2_1175 = 0
1176. R326_1_2: S0YpPpHmAmB_1_2 [compartment_1_2] <=> S0YpPHAmB_1_2 [compartment_1_2]
   rate = k1_1176 * S0YpPpHmAmB_1_2 - k2_1176 * S0YpPHAmB_1_2
   with k1_1176 = 1e+09, k2_1176 = 0
1177. R327_1_2: iS0YpPpHmAmB_1_2 [compartment_1_2] <=> iS0YpPHAmB_1_2 [compartment_1_2]
   rate = k1_1177 * iS0YpPpHmAmB_1_2 - k2_1177 * iS0YpPHAmB_1_2
   with k1_1177 = 1e+09, k2_1177 = 0
1178. R328_1_2: S1YPpHmAmB_1_2 [compartment_1_2] <=> S1YPHAmB_1_2 [compartment_1_2]
   rate = k1_1178 * S1YPpHmAmB_1_2 - k2_1178 * S1YPHAmB_1_2
   with k1_1178 = 1e+09, k2_1178 = 0
1179. R329_1_2: S1YpPpHmAmB_1_2 [compartment_1_2] <=> S1YpPHAmB_1_2 [compartment_1_2]
   rate = k1_1179 * S1YpPpHmAmB_1_2 - k2_1179 * S1YpPHAmB_1_2
   with k1_1179 = 1e+09, k2_1179 = 0
1180. R330_1_2: iS1YpPpHmAmB_1_2 [compartment_1_2] <=> iS1YpPHAmB_1_2 [compartment_1_2]
   rate = k1_1180 * iS1YpPpHmAmB_1_2 - k2_1180 * iS1YpPHAmB_1_2
   with k1_1180 = 1e+09, k2_1180 = 0
1181. R331_1_2: S2YPpHmAmB_1_2 [compartment_1_2] <=> S2YPHAmB_1_2 [compartment_1_2]
   rate = k1_1181 * S2YPpHmAmB_1_2 - k2_1181 * S2YPHAmB_1_2
   with k1_1181 = 1e+09, k2_1181 = 0
1182. R332_1_2: S2YpPpHmAmB_1_2 [compartment_1_2] <=> S2YpPHAmB_1_2 [compartment_1_2]
   rate = k1_1182 * S2YpPpHmAmB_1_2 - k2_1182 * S2YpPHAmB_1_2
   with k1_1182 = 1e+09, k2_1182 = 0
1183. R333_1_2: iS2YpPpHmAmB_1_2 [compartment_1_2] <=> iS2YpPHAmB_1_2 [compartment_1_2]
   rate = k1_1183 * iS2YpPpHmAmB_1_2 - k2_1183 * iS2YpPHAmB_1_2
   with k1_1183 = 1e+09, k2_1183 = 0
1184. R334_1_2: S3YPpHmAmB_1_2 [compartment_1_2] <=> S3YPHAmB_1_2 [compartment_1_2]
   rate = k1_1184 * S3YPpHmAmB_1_2 - k2_1184 * S3YPHAmB_1_2
   with k1_1184 = 1e+09, k2_1184 = 0
1185. R335_1_2: S3YpPpHmAmB_1_2 [compartment_1_2] <=> S3YpPHAmB_1_2 [compartment_1_2]
   rate = k1_1185 * S3YpPpHmAmB_1_2 - k2_1185 * S3YpPHAmB_1_2
   with k1_1185 = 1e+09, k2_1185 = 0
1186. R336_1_2: iS3YpPpHmAmB_1_2 [compartment_1_2] <=> iS3YpPHAmB_1_2 [compartment_1_2]
   rate = k1_1186 * iS3YpPpHmAmB_1_2 - k2_1186 * iS3YpPHAmB_1_2
   with k1_1186 = 1e+09, k2_1186 = 0
1187. R337_1_2: S0YPpHmAmBm_1_2 [compartment_1_2] <=> S0YPHAmBm_1_2 [compartment_1_2]
   rate = k1_1187 * S0YPpHmAmBm_1_2 - k2_1187 * S0YPHAmBm_1_2
   with k1_1187 = 1e+09, k2_1187 = 0
1188. R338_1_2: S0YpPpHmAmBm_1_2 [compartment_1_2] <=> S0YpPHAmBm_1_2 [compartment_1_2]
   rate = k1_1188 * S0YpPpHmAmBm_1_2 - k2_1188 * S0YpPHAmBm_1_2
   with k1_1188 = 1e+09, k2_1188 = 0
1189. R339_1_2: iS0YpPpHmAmBm_1_2 [compartment_1_2] <=> iS0YpPHAmBm_1_2 [compartment_1_2]
   rate = k1_1189 * iS0YpPpHmAmBm_1_2 - k2_1189 * iS0YpPHAmBm_1_2
   with k1_1189 = 1e+09, k2_1189 = 0
1190. R340_1_2: S1YPpHmAmBm_1_2 [compartment_1_2] <=> S1YPHAmBm_1_2 [compartment_1_2]
   rate = k1_1190 * S1YPpHmAmBm_1_2 - k2_1190 * S1YPHAmBm_1_2
   with k1_1190 = 1e+09, k2_1190 = 0
1191. R341_1_2: S1YpPpHmAmBm_1_2 [compartment_1_2] <=> S1YpPHAmBm_1_2 [compartment_1_2]
   rate = k1_1191 * S1YpPpHmAmBm_1_2 - k2_1191 * S1YpPHAmBm_1_2
   with k1_1191 = 1e+09, k2_1191 = 0
1192. R342_1_2: iS1YpPpHmAmBm_1_2 [compartment_1_2] <=> iS1YpPHAmBm_1_2 [compartment_1_2]
   rate = k1_1192 * iS1YpPpHmAmBm_1_2 - k2_1192 * iS1YpPHAmBm_1_2
   with k1_1192 = 1e+09, k2_1192 = 0
1193. R343_1_2: S2YPpHmAmBm_1_2 [compartment_1_2] <=> S2YPHAmBm_1_2 [compartment_1_2]
   rate = k1_1193 * S2YPpHmAmBm_1_2 - k2_1193 * S2YPHAmBm_1_2
   with k1_1193 = 1e+09, k2_1193 = 0
1194. R344_1_2: S2YpPpHmAmBm_1_2 [compartment_1_2] <=> S2YpPHAmBm_1_2 [compartment_1_2]
   rate = k1_1194 * S2YpPpHmAmBm_1_2 - k2_1194 * S2YpPHAmBm_1_2
   with k1_1194 = 1e+09, k2_1194 = 0
1195. R345_1_2: iS2YpPpHmAmBm_1_2 [compartment_1_2] <=> iS2YpPHAmBm_1_2 [compartment_1_2]
   rate = k1_1195 * iS2YpPpHmAmBm_1_2 - k2_1195 * iS2YpPHAmBm_1_2
   with k1_1195 = 1e+09, k2_1195 = 0
1196. R346_1_2: S3YPpHmAmBm_1_2 [compartment_1_2] <=> S3YPHAmBm_1_2 [compartment_1_2]
   rate = k1_1196 * S3YPpHmAmBm_1_2 - k2_1196 * S3YPHAmBm_1_2
   with k1_1196 = 1e+09, k2_1196 = 0
1197. R347_1_2: S3YpPpHmAmBm_1_2 [compartment_1_2] <=> S3YpPHAmBm_1_2 [compartment_1_2]
   rate = k1_1197 * S3YpPpHmAmBm_1_2 - k2_1197 * S3YpPHAmBm_1_2
   with k1_1197 = 1e+09, k2_1197 = 0
1198. R348_1_2: iS3YpPpHmAmBm_1_2 [compartment_1_2] <=> iS3YpPHAmBm_1_2 [compartment_1_2]
   rate = k1_1198 * iS3YpPpHmAmBm_1_2 - k2_1198 * iS3YpPHAmBm_1_2
   with k1_1198 = 1e+09, k2_1198 = 0
1199. R349_1_2: S0YPpHmAmBmm_1_2 [compartment_1_2] <=> S0YPHAmBmm_1_2 [compartment_1_2]
   rate = k1_1199 * S0YPpHmAmBmm_1_2 - k2_1199 * S0YPHAmBmm_1_2
   with k1_1199 = 1e+09, k2_1199 = 0
1200. R350_1_2: S0YpPpHmAmBmm_1_2 [compartment_1_2] <=> S0YpPHAmBmm_1_2 [compartment_1_2]
   rate = k1_1200 * S0YpPpHmAmBmm_1_2 - k2_1200 * S0YpPHAmBmm_1_2
   with k1_1200 = 1e+09, k2_1200 = 0
1201. R351_1_2: iS0YpPpHmAmBmm_1_2 [compartment_1_2] <=> iS0YpPHAmBmm_1_2 [compartment_1_2]
   rate = k1_1201 * iS0YpPpHmAmBmm_1_2 - k2_1201 * iS0YpPHAmBmm_1_2
   with k1_1201 = 1e+09, k2_1201 = 0
1202. R352_1_2: S1YPpHmAmBmm_1_2 [compartment_1_2] <=> S1YPHAmBmm_1_2 [compartment_1_2]
   rate = k1_1202 * S1YPpHmAmBmm_1_2 - k2_1202 * S1YPHAmBmm_1_2
   with k1_1202 = 1e+09, k2_1202 = 0
1203. R353_1_2: S1YpPpHmAmBmm_1_2 [compartment_1_2] <=> S1YpPHAmBmm_1_2 [compartment_1_2]
   rate = k1_1203 * S1YpPpHmAmBmm_1_2 - k2_1203 * S1YpPHAmBmm_1_2
   with k1_1203 = 1e+09, k2_1203 = 0
1204. R354_1_2: iS1YpPpHmAmBmm_1_2 [compartment_1_2] <=> iS1YpPHAmBmm_1_2 [compartment_1_2]
   rate = k1_1204 * iS1YpPpHmAmBmm_1_2 - k2_1204 * iS1YpPHAmBmm_1_2
   with k1_1204 = 1e+09, k2_1204 = 0
1205. R355_1_2: S2YPpHmAmBmm_1_2 [compartment_1_2] <=> S2YPHAmBmm_1_2 [compartment_1_2]
   rate = k1_1205 * S2YPpHmAmBmm_1_2 - k2_1205 * S2YPHAmBmm_1_2
   with k1_1205 = 1e+09, k2_1205 = 0
1206. R356_1_2: S2YpPpHmAmBmm_1_2 [compartment_1_2] <=> S2YpPHAmBmm_1_2 [compartment_1_2]
   rate = k1_1206 * S2YpPpHmAmBmm_1_2 - k2_1206 * S2YpPHAmBmm_1_2
   with k1_1206 = 1e+09, k2_1206 = 0
1207. R357_1_2: iS2YpPpHmAmBmm_1_2 [compartment_1_2] <=> iS2YpPHAmBmm_1_2 [compartment_1_2]
   rate = k1_1207 * iS2YpPpHmAmBmm_1_2 - k2_1207 * iS2YpPHAmBmm_1_2
   with k1_1207 = 1e+09, k2_1207 = 0
1208. R358_1_2: S3YPpHmAmBmm_1_2 [compartment_1_2] <=> S3YPHAmBmm_1_2 [compartment_1_2]
   rate = k1_1208 * S3YPpHmAmBmm_1_2 - k2_1208 * S3YPHAmBmm_1_2
   with k1_1208 = 1e+09, k2_1208 = 0
1209. R359_1_2: S3YpPpHmAmBmm_1_2 [compartment_1_2] <=> S3YpPHAmBmm_1_2 [compartment_1_2]
   rate = k1_1209 * S3YpPpHmAmBmm_1_2 - k2_1209 * S3YpPHAmBmm_1_2
   with k1_1209 = 1e+09, k2_1209 = 0
1210. R360_1_2: iS3YpPpHmAmBmm_1_2 [compartment_1_2] <=> iS3YpPHAmBmm_1_2 [compartment_1_2]
   rate = k1_1210 * iS3YpPpHmAmBmm_1_2 - k2_1210 * iS3YpPHAmBmm_1_2
   with k1_1210 = 1e+09, k2_1210 = 0
1211. R361_1_2: S0YPpHAmB_1_2 [compartment_1_2] => S0YPeHAB_1_2 [compartment_1_2]
   rate = k_1211 * S0YPpHAmB_1_2
   with k_1211 = 1250
1212. R362_1_2: S0YpPpHAmB_1_2 [compartment_1_2] => S0YpPeHAB_1_2 [compartment_1_2]
   rate = k_1212 * S0YpPpHAmB_1_2
   with k_1212 = 1250
1213. R363_1_2: iS0YpPpHAmB_1_2 [compartment_1_2] => iS0YpPeHAB_1_2 [compartment_1_2]
   rate = k_1213 * iS0YpPpHAmB_1_2
   with k_1213 = 1250
1214. R364_1_2: S1YPpHAmB_1_2 [compartment_1_2] => S1YPeHAB_1_2 [compartment_1_2]
   rate = k_1214 * S1YPpHAmB_1_2
   with k_1214 = 1250
1215. R365_1_2: S1YpPpHAmB_1_2 [compartment_1_2] => S1YpPeHAB_1_2 [compartment_1_2]
   rate = k_1215 * S1YpPpHAmB_1_2
   with k_1215 = 1250
1216. R366_1_2: iS1YpPpHAmB_1_2 [compartment_1_2] => iS1YpPeHAB_1_2 [compartment_1_2]
   rate = k_1216 * iS1YpPpHAmB_1_2
   with k_1216 = 1250
1217. R367_1_2: S2YPpHAmB_1_2 [compartment_1_2] => S2YPeHAB_1_2 [compartment_1_2]
   rate = k_1217 * S2YPpHAmB_1_2
   with k_1217 = 1250
1218. R368_1_2: S2YpPpHAmB_1_2 [compartment_1_2] => S2YpPeHAB_1_2 [compartment_1_2]
   rate = k_1218 * S2YpPpHAmB_1_2
   with k_1218 = 1250
1219. R369_1_2: iS2YpPpHAmB_1_2 [compartment_1_2] => iS2YpPeHAB_1_2 [compartment_1_2]
   rate = k_1219 * iS2YpPpHAmB_1_2
   with k_1219 = 1250
1220. R370_1_2: S3YPpHAmB_1_2 [compartment_1_2] => S3YPeHAB_1_2 [compartment_1_2]
   rate = k_1220 * S3YPpHAmB_1_2
   with k_1220 = 1250
1221. R371_1_2: S3YpPpHAmB_1_2 [compartment_1_2] => S3YpPeHAB_1_2 [compartment_1_2]
   rate = k_1221 * S3YpPpHAmB_1_2
   with k_1221 = 1250
1222. R372_1_2: iS3YpPpHAmB_1_2 [compartment_1_2] => iS3YpPeHAB_1_2 [compartment_1_2]
   rate = k_1222 * iS3YpPpHAmB_1_2
   with k_1222 = 1250
1223. R373_1_2: S0YPpHAmBm_1_2 [compartment_1_2] => S0YPeHABm_1_2 [compartment_1_2]
   rate = k_1223 * S0YPpHAmBm_1_2
   with k_1223 = 1250
1224. R374_1_2: S0YpPpHAmBm_1_2 [compartment_1_2] => S0YpPeHABm_1_2 [compartment_1_2]
   rate = k_1224 * S0YpPpHAmBm_1_2
   with k_1224 = 1250
1225. R375_1_2: iS0YpPpHAmBm_1_2 [compartment_1_2] => iS0YpPeHABm_1_2 [compartment_1_2]
   rate = k_1225 * iS0YpPpHAmBm_1_2
   with k_1225 = 1250
1226. R376_1_2: S1YPpHAmBm_1_2 [compartment_1_2] => S1YPeHABm_1_2 [compartment_1_2]
   rate = k_1226 * S1YPpHAmBm_1_2
   with k_1226 = 1250
1227. R377_1_2: S1YpPpHAmBm_1_2 [compartment_1_2] => S1YpPeHABm_1_2 [compartment_1_2]
   rate = k_1227 * S1YpPpHAmBm_1_2
   with k_1227 = 1250
1228. R378_1_2: iS1YpPpHAmBm_1_2 [compartment_1_2] => iS1YpPeHABm_1_2 [compartment_1_2]
   rate = k_1228 * iS1YpPpHAmBm_1_2
   with k_1228 = 1250
1229. R379_1_2: S2YPpHAmBm_1_2 [compartment_1_2] => S2YPeHABm_1_2 [compartment_1_2]
   rate = k_1229 * S2YPpHAmBm_1_2
   with k_1229 = 1250
1230. R380_1_2: S2YpPpHAmBm_1_2 [compartment_1_2] => S2YpPeHABm_1_2 [compartment_1_2]
   rate = k_1230 * S2YpPpHAmBm_1_2
   with k_1230 = 1250
1231. R381_1_2: iS2YpPpHAmBm_1_2 [compartment_1_2] => iS2YpPeHABm_1_2 [compartment_1_2]
   rate = k_1231 * iS2YpPpHAmBm_1_2
   with k_1231 = 1250
1232. R382_1_2: S3YPpHAmBm_1_2 [compartment_1_2] => S3YPeHABm_1_2 [compartment_1_2]
   rate = k_1232 * S3YPpHAmBm_1_2
   with k_1232 = 1250
1233. R383_1_2: S3YpPpHAmBm_1_2 [compartment_1_2] => S3YpPeHABm_1_2 [compartment_1_2]
   rate = k_1233 * S3YpPpHAmBm_1_2
   with k_1233 = 1250
1234. R384_1_2: iS3YpPpHAmBm_1_2 [compartment_1_2] => iS3YpPeHABm_1_2 [compartment_1_2]
   rate = k_1234 * iS3YpPpHAmBm_1_2
   with k_1234 = 1250
1235. R385_1_2: S0YPpHAmBmm_1_2 [compartment_1_2] => S0YPeHABmm_1_2 [compartment_1_2]
   rate = k_1235 * S0YPpHAmBmm_1_2
   with k_1235 = 1250
1236. R386_1_2: S0YpPpHAmBmm_1_2 [compartment_1_2] => S0YpPeHABmm_1_2 [compartment_1_2]
   rate = k_1236 * S0YpPpHAmBmm_1_2
   with k_1236 = 1250
1237. R387_1_2: iS0YpPpHAmBmm_1_2 [compartment_1_2] => iS0YpPeHABmm_1_2 [compartment_1_2]
   rate = k_1237 * iS0YpPpHAmBmm_1_2
   with k_1237 = 1250
1238. R388_1_2: S1YPpHAmBmm_1_2 [compartment_1_2] => S1YPeHABmm_1_2 [compartment_1_2]
   rate = k_1238 * S1YPpHAmBmm_1_2
   with k_1238 = 1250
1239. R389_1_2: S1YpPpHAmBmm_1_2 [compartment_1_2] => S1YpPeHABmm_1_2 [compartment_1_2]
   rate = k_1239 * S1YpPpHAmBmm_1_2
   with k_1239 = 1250
1240. R390_1_2: iS1YpPpHAmBmm_1_2 [compartment_1_2] => iS1YpPeHABmm_1_2 [compartment_1_2]
   rate = k_1240 * iS1YpPpHAmBmm_1_2
   with k_1240 = 1250
1241. R391_1_2: S2YPpHAmBmm_1_2 [compartment_1_2] => S2YPeHABmm_1_2 [compartment_1_2]
   rate = k_1241 * S2YPpHAmBmm_1_2
   with k_1241 = 1250
1242. R392_1_2: S2YpPpHAmBmm_1_2 [compartment_1_2] => S2YpPeHABmm_1_2 [compartment_1_2]
   rate = k_1242 * S2YpPpHAmBmm_1_2
   with k_1242 = 1250
1243. R393_1_2: iS2YpPpHAmBmm_1_2 [compartment_1_2] => iS2YpPeHABmm_1_2 [compartment_1_2]
   rate = k_1243 * iS2YpPpHAmBmm_1_2
   with k_1243 = 1250
1244. R394_1_2: S3YPpHAmBmm_1_2 [compartment_1_2] => S3YPeHABmm_1_2 [compartment_1_2]
   rate = k_1244 * S3YPpHAmBmm_1_2
   with k_1244 = 1250
1245. R395_1_2: S3YpPpHAmBmm_1_2 [compartment_1_2] => S3YpPeHABmm_1_2 [compartment_1_2]
   rate = k_1245 * S3YpPpHAmBmm_1_2
   with k_1245 = 1250
1246. R396_1_2: iS3YpPpHAmBmm_1_2 [compartment_1_2] => iS3YpPeHABmm_1_2 [compartment_1_2]
   rate = k_1246 * iS3YpPpHAmBmm_1_2
   with k_1246 = 1250
1247. R397_1_2: S2YPHAmB_1_2 [compartment_1_2] => S1YPeHAB_1_2 [compartment_1_2]
   rate = k_1247 * S2YPHAmB_1_2
   with k_1247 = 0.66
1248. R398_1_2: S2YPHAmBm_1_2 [compartment_1_2] => S1YPeHABm_1_2 [compartment_1_2]
   rate = k_1248 * S2YPHAmBm_1_2
   with k_1248 = 0.66
1249. R399_1_2: S2YPHAmBmm_1_2 [compartment_1_2] => S1YPeHABmm_1_2 [compartment_1_2]
   rate = k_1249 * S2YPHAmBmm_1_2
   with k_1249 = 0.66
1250. R400_1_2: S0YPpHAmB_1_2 [compartment_1_2] <=> S0YPpHABm_1_2 [compartment_1_2]
   rate = k1_1250 * S0YPpHAmB_1_2 - k2_1250 * S0YPpHABm_1_2
   with k1_1250 = 10500, k2_1250 = 787
1251. R401_1_2: S0YpPpHAmB_1_2 [compartment_1_2] <=> S0YpPpHABm_1_2 [compartment_1_2]
   rate = k1_1251 * S0YpPpHAmB_1_2 - k2_1251 * S0YpPpHABm_1_2
   with k1_1251 = 10500, k2_1251 = 787
1252. R402_1_2: iS0YpPpHAmB_1_2 [compartment_1_2] <=> iS0YpPpHABm_1_2 [compartment_1_2]
   rate = k1_1252 * iS0YpPpHAmB_1_2 - k2_1252 * iS0YpPpHABm_1_2
   with k1_1252 = 10500, k2_1252 = 787
1253. R403_1_2: S1YPpHAmB_1_2 [compartment_1_2] <=> S1YPpHABm_1_2 [compartment_1_2]
   rate = k1_1253 * S1YPpHAmB_1_2 - k2_1253 * S1YPpHABm_1_2
   with k1_1253 = 10500, k2_1253 = 787
1254. R404_1_2: S1YpPpHAmB_1_2 [compartment_1_2] <=> S1YpPpHABm_1_2 [compartment_1_2]
   rate = k1_1254 * S1YpPpHAmB_1_2 - k2_1254 * S1YpPpHABm_1_2
   with k1_1254 = 10500, k2_1254 = 787
1255. R405_1_2: iS1YpPpHAmB_1_2 [compartment_1_2] <=> iS1YpPpHABm_1_2 [compartment_1_2]
   rate = k1_1255 * iS1YpPpHAmB_1_2 - k2_1255 * iS1YpPpHABm_1_2
   with k1_1255 = 10500, k2_1255 = 787
1256. R406_1_2: S2YPpHAmB_1_2 [compartment_1_2] <=> S2YPpHABm_1_2 [compartment_1_2]
   rate = k1_1256 * S2YPpHAmB_1_2 - k2_1256 * S2YPpHABm_1_2
   with k1_1256 = 10500, k2_1256 = 787
1257. R407_1_2: S2YpPpHAmB_1_2 [compartment_1_2] <=> S2YpPpHABm_1_2 [compartment_1_2]
   rate = k1_1257 * S2YpPpHAmB_1_2 - k2_1257 * S2YpPpHABm_1_2
   with k1_1257 = 10500, k2_1257 = 787
1258. R408_1_2: iS2YpPpHAmB_1_2 [compartment_1_2] <=> iS2YpPpHABm_1_2 [compartment_1_2]
   rate = k1_1258 * iS2YpPpHAmB_1_2 - k2_1258 * iS2YpPpHABm_1_2
   with k1_1258 = 10500, k2_1258 = 787
1259. R409_1_2: S3YPpHAmB_1_2 [compartment_1_2] <=> S3YPpHABm_1_2 [compartment_1_2]
   rate = k1_1259 * S3YPpHAmB_1_2 - k2_1259 * S3YPpHABm_1_2
   with k1_1259 = 10500, k2_1259 = 787
1260. R410_1_2: S3YpPpHAmB_1_2 [compartment_1_2] <=> S3YpPpHABm_1_2 [compartment_1_2]
   rate = k1_1260 * S3YpPpHAmB_1_2 - k2_1260 * S3YpPpHABm_1_2
   with k1_1260 = 10500, k2_1260 = 787
1261. R411_1_2: iS3YpPpHAmB_1_2 [compartment_1_2] <=> iS3YpPpHABm_1_2 [compartment_1_2]
   rate = k1_1261 * iS3YpPpHAmB_1_2 - k2_1261 * iS3YpPpHABm_1_2
   with k1_1261 = 10500, k2_1261 = 787
1262. R412_1_2: S0YPHAmB_1_2 [compartment_1_2] <=> S0YPHABm_1_2 [compartment_1_2]
   rate = k1_1262 * S0YPHAmB_1_2 - k2_1262 * S0YPHABm_1_2
   with k1_1262 = 10500, k2_1262 = 787
1263. R413_1_2: S0YpPHAmB_1_2 [compartment_1_2] <=> S0YpPHABm_1_2 [compartment_1_2]
   rate = k1_1263 * S0YpPHAmB_1_2 - k2_1263 * S0YpPHABm_1_2
   with k1_1263 = 10500, k2_1263 = 787
1264. R414_1_2: iS0YpPHAmB_1_2 [compartment_1_2] <=> iS0YpPHABm_1_2 [compartment_1_2]
   rate = k1_1264 * iS0YpPHAmB_1_2 - k2_1264 * iS0YpPHABm_1_2
   with k1_1264 = 10500, k2_1264 = 787
1265. R415_1_2: S1YPHAmB_1_2 [compartment_1_2] <=> S1YPHABm_1_2 [compartment_1_2]
   rate = k1_1265 * S1YPHAmB_1_2 - k2_1265 * S1YPHABm_1_2
   with k1_1265 = 10500, k2_1265 = 787
1266. R416_1_2: S1YpPHAmB_1_2 [compartment_1_2] <=> S1YpPHABm_1_2 [compartment_1_2]
   rate = k1_1266 * S1YpPHAmB_1_2 - k2_1266 * S1YpPHABm_1_2
   with k1_1266 = 10500, k2_1266 = 787
1267. R417_1_2: iS1YpPHAmB_1_2 [compartment_1_2] <=> iS1YpPHABm_1_2 [compartment_1_2]
   rate = k1_1267 * iS1YpPHAmB_1_2 - k2_1267 * iS1YpPHABm_1_2
   with k1_1267 = 10500, k2_1267 = 787
1268. R418_1_2: S2YPHAmB_1_2 [compartment_1_2] <=> S2YPHABm_1_2 [compartment_1_2]
   rate = k1_1268 * S2YPHAmB_1_2 - k2_1268 * S2YPHABm_1_2
   with k1_1268 = 10500, k2_1268 = 787
1269. R419_1_2: S2YpPHAmB_1_2 [compartment_1_2] <=> S2YpPHABm_1_2 [compartment_1_2]
   rate = k1_1269 * S2YpPHAmB_1_2 - k2_1269 * S2YpPHABm_1_2
   with k1_1269 = 10500, k2_1269 = 787
1270. R420_1_2: iS2YpPHAmB_1_2 [compartment_1_2] <=> iS2YpPHABm_1_2 [compartment_1_2]
   rate = k1_1270 * iS2YpPHAmB_1_2 - k2_1270 * iS2YpPHABm_1_2
   with k1_1270 = 10500, k2_1270 = 787
1271. R421_1_2: S3YPHAmB_1_2 [compartment_1_2] <=> S3YPHABm_1_2 [compartment_1_2]
   rate = k1_1271 * S3YPHAmB_1_2 - k2_1271 * S3YPHABm_1_2
   with k1_1271 = 10500, k2_1271 = 787
1272. R422_1_2: S3YpPHAmB_1_2 [compartment_1_2] <=> S3YpPHABm_1_2 [compartment_1_2]
   rate = k1_1272 * S3YpPHAmB_1_2 - k2_1272 * S3YpPHABm_1_2
   with k1_1272 = 10500, k2_1272 = 787
1273. R423_1_2: iS3YpPHAmB_1_2 [compartment_1_2] <=> iS3YpPHABm_1_2 [compartment_1_2]
   rate = k1_1273 * iS3YpPHAmB_1_2 - k2_1273 * iS3YpPHABm_1_2
   with k1_1273 = 10500, k2_1273 = 787
1274. R424_1_2: S0YPeHAmB_1_2 [compartment_1_2] <=> S0YPeHABm_1_2 [compartment_1_2]
   rate = k1_1274 * S0YPeHAmB_1_2 - k2_1274 * S0YPeHABm_1_2
   with k1_1274 = 10500, k2_1274 = 787
1275. R425_1_2: S0YpPeHAmB_1_2 [compartment_1_2] <=> S0YpPeHABm_1_2 [compartment_1_2]
   rate = k1_1275 * S0YpPeHAmB_1_2 - k2_1275 * S0YpPeHABm_1_2
   with k1_1275 = 10500, k2_1275 = 787
1276. R426_1_2: iS0YpPeHAmB_1_2 [compartment_1_2] <=> iS0YpPeHABm_1_2 [compartment_1_2]
   rate = k1_1276 * iS0YpPeHAmB_1_2 - k2_1276 * iS0YpPeHABm_1_2
   with k1_1276 = 10500, k2_1276 = 787
1277. R427_1_2: S1YPeHAmB_1_2 [compartment_1_2] <=> S1YPeHABm_1_2 [compartment_1_2]
   rate = k1_1277 * S1YPeHAmB_1_2 - k2_1277 * S1YPeHABm_1_2
   with k1_1277 = 10500, k2_1277 = 787
1278. R428_1_2: S1YpPeHAmB_1_2 [compartment_1_2] <=> S1YpPeHABm_1_2 [compartment_1_2]
   rate = k1_1278 * S1YpPeHAmB_1_2 - k2_1278 * S1YpPeHABm_1_2
   with k1_1278 = 10500, k2_1278 = 787
1279. R429_1_2: iS1YpPeHAmB_1_2 [compartment_1_2] <=> iS1YpPeHABm_1_2 [compartment_1_2]
   rate = k1_1279 * iS1YpPeHAmB_1_2 - k2_1279 * iS1YpPeHABm_1_2
   with k1_1279 = 10500, k2_1279 = 787
1280. R430_1_2: S2YPeHAmB_1_2 [compartment_1_2] <=> S2YPeHABm_1_2 [compartment_1_2]
   rate = k1_1280 * S2YPeHAmB_1_2 - k2_1280 * S2YPeHABm_1_2
   with k1_1280 = 10500, k2_1280 = 787
1281. R431_1_2: S2YpPeHAmB_1_2 [compartment_1_2] <=> S2YpPeHABm_1_2 [compartment_1_2]
   rate = k1_1281 * S2YpPeHAmB_1_2 - k2_1281 * S2YpPeHABm_1_2
   with k1_1281 = 10500, k2_1281 = 787
1282. R432_1_2: iS2YpPeHAmB_1_2 [compartment_1_2] <=> iS2YpPeHABm_1_2 [compartment_1_2]
   rate = k1_1282 * iS2YpPeHAmB_1_2 - k2_1282 * iS2YpPeHABm_1_2
   with k1_1282 = 10500, k2_1282 = 787
1283. R433_1_2: S3YPeHAmB_1_2 [compartment_1_2] <=> S3YPeHABm_1_2 [compartment_1_2]
   rate = k1_1283 * S3YPeHAmB_1_2 - k2_1283 * S3YPeHABm_1_2
   with k1_1283 = 10500, k2_1283 = 787
1284. R434_1_2: S3YpPeHAmB_1_2 [compartment_1_2] <=> S3YpPeHABm_1_2 [compartment_1_2]
   rate = k1_1284 * S3YpPeHAmB_1_2 - k2_1284 * S3YpPeHABm_1_2
   with k1_1284 = 10500, k2_1284 = 787
1285. R435_1_2: iS3YpPeHAmB_1_2 [compartment_1_2] <=> iS3YpPeHABm_1_2 [compartment_1_2]
   rate = k1_1285 * iS3YpPeHAmB_1_2 - k2_1285 * iS3YpPeHABm_1_2
   with k1_1285 = 10500, k2_1285 = 787
1286. R436_1_2: S0YPpHmAmB_1_2 [compartment_1_2] <=> S0YPpHmABm_1_2 [compartment_1_2]
   rate = k1_1286 * S0YPpHmAmB_1_2 - k2_1286 * S0YPpHmABm_1_2
   with k1_1286 = 10500, k2_1286 = 787